MNXR175157: xenobiotic-transporting ATPase

Reaction: H(+) [side 1] + ADP [side 1] + streptothricin F [side 2] + phosphate [side 1] = ATP [side 1] + streptothricin F [side 1] + H2O [side 1]
Mass and charge balanced. Transport between compartments.
Compounds:
- H(+) (MNXM1; mnx:PROTON), H, charge 1, SMILES [H+]
- ADP (MNXM40333; chebi:456216), C10H12N5O10P2, charge -3, SMILES NC1=NC=NC2=C1N=CN2[C@@H]1O[C@H](COP(=O)([O-])OP(=O)([O-])[O-])[C@@H](O)[C@H]1O
- streptothricin F (MNXM4832; chebi:60822), C19H37N8O8, charge 3, SMILES NC(=O)O[C@@H]1[C@@H](O)[C@@H](NC(=O)C[C@@H]([NH3+])CCC[NH3+])[C@H](/[NH+]=C2\N[C@@H]3[C@H](O)CNC(=O)[C@H]3N2)O[C@@H]1CO
- phosphate (MNXM9; chebi:43474), HO4P, charge -2, SMILES [H]OP(=O)([O-])[O-]
- ATP (MNXM3; chebi:30616), C10H12N5O13P3, charge -4, SMILES NC1=NC=NC2=C1N=CN2[C@@H]1O[C@H](COP(=O)([O-])OP(=O)([O-])OP(=O)([O-])[O-])[C@@H](O)[C@H]1O
- H2O (WATER; mnx:WATER), H2O, charge 0, SMILES [H]O[H]
EC numbers: 3.6.3.44 (Transferred entry: 7.6.2.2)

The same reaction in each source database:
- ModelSEED rxn18855 (xenobiotic-transporting ATPase; 3.6.3.44-RXN.ce.metaexp.CPD-9011_CPD-9011; ATP phosphohydrolase (steroid-exporting); ATP phosphohydrolase (xenobiotic-exporting); MDR protein; P-glycoprotein; PDR protein; multidrug-resistance protein; pleiotropic-drug-resistance protein; steroid-transporting ATPase): H2O [inside] + ATP [inside] + Streptothricin F [inside] = ADP [inside] + Phosphate [inside] + H+ [inside] + Streptothricin F [outside]
